Pathway figure: Association of Viral Infection With the Development and Pathogenesis of Systemic Lupus Erythematosus
Paper: Association of Viral Infection With the Development and Pathogenesis of Systemic Lupus Erythematosus. Shigeru Iwata, et al. Front Med (Lausanne). 2022;9:849120. PMC8914279, F1
Automatic matches of the figure's words to Homo sapiens gene names (unchecked): XBP1, BACH2, BCR, EZH2, ME3

Caption: Involvement of cellular metabolism in the process of plasmablast differentiation in SLE. The glucose metabolic pathway consists of the glycolytic system, which converts glucose to pyruvate, and oxidative phosphorylation, which generates energy via the tricarboxylic acid (TCA) cycle. In the mitochondria, pyruvate is converted to acetyl-CoA, which enters the tricarboxylic acid cycle. Energy is also generated by glutamine metabolism. During anaerobic metabolism, pyruvate is converted into lactate. The essential amino acid methionine is strongly committed to plasmablast differentiation. In the presence of methionine, mTORC1 activation induces the expression of the methyltransferase enhancer zeste homolog 2 (EZH2). EZH2 induces H3K27me3 at BTB and CNC homolog 2 (BACH2) loci and suppresses BACH2 expression, leading to the induction of B lymphocyte-induced maturation protein-1 (BLIMP1) and X-box binding protein 1 (XBP1) expression and plasmablast differentiation. Metformin inhibited CpG- and IFN-α-induced glutamine uptake, mitochondrial function, and suppressed plasmablast differentiation. Enhanced cellular metabolism mediated by amino acids, such as methionine and glutamine, is important for plasmablast differentiation, which may be a potential therapeutic target for SLE.
